DNMT3L and isoform DNMT32 of DNMT3A promote constitutive heterochromatin formation in male gonocytes (Human).
GO-CAM causal activity model. Organism: Homo sapiens.
Gene products: DNMT3A, DNMT3L

Steps, upstream to downstream:
1. histone H3K36me3 reader activity, enabled by DNMT3A [sequence similarity: GO_REF:0000024]
   occurs in: heterochromatin (part of male gonocyte) [GO_REF:0000024]
   part of: DNA methylation-dependent constitutive heterochromatin formation [GO_REF:0000024]
   directly positively regulates (+) step 2 (DNMT3L enzyme activator activity) [sequence similarity: GO_REF:0000024]
2. enzyme activator activity, enabled by DNMT3L [sequence similarity: GO_REF:0000024]
   input: DNMT3A [GO_REF:0000024]
   occurs in: heterochromatin (part of male gonocyte) [GO_REF:0000024]
   part of: DNA methylation-dependent constitutive heterochromatin formation [GO_REF:0000024]
   directly positively regulates (+) step 3 (DNMT3A DNA (cytosine-5-)-methyltransferase activity) [sequence similarity: GO_REF:0000024]
3. DNA (cytosine-5-)-methyltransferase activity, enabled by DNMT3A [sequence similarity: GO_REF:0000024]
   occurs in: heterochromatin (part of male gonocyte) [GO_REF:0000024]
   part of: DNA methylation-dependent constitutive heterochromatin formation [GO_REF:0000024]